N-acetylgalactosaminyl-alpha1,3-N,N'-diacetylbacillosaminyl-alpha1-diphospho-di-trans,octa-cis-undecaprenol (cpd24252) in ModelSEED biochemistry

formula C73H119N3O16P2, charge -2, mass 1357.0; SMILES CC(=O)N[C@H]1[C@@H](O[C@@H]2[C@@H](NC(C)=O)[C@@H](OP(=O)([O-])OP(=O)([O-])OC/C=C(/C)CC/C=C(/C)CC/C=C(/C)CC/C=C(/C)CC/C=C(/C)CC/C=C(/C)CC/C=C(/C)CC/C=C(\C)CC/C=C(\C)CC/C=C(\C)CCC=C(C)C)O[C@H](C)[C@H]2NC(C)=O)O[C@H](CO)[C@H](O)[C@@H]1O; InChIKey XKBQJSBUHZIVDD-SKYXNNIUSA-L

Synonyms: 2,4-diacetamido-3-O-(2-acetamido-2-deoxy-alpha-D-galactopyranosyl)-2,4,6-trideoxy-1-O-{[({[(2Z,6Z,10Z,14Z,18Z,22Z,26Z,30E,34E,38E)-3,7,11,15,19,23,27,31,35,39,43-undecamethyltetratetraconta-2,6,10,14,18,22,26,30,34,38,42-undecaen-1-yl]oxy}phosphinato)oxy]phosphinato}-alpha-D-glucopyranose; N-Acetyl-D-galactosaminyl-alpha-(1->3)-N,N'-diacetyl-alpha-D-bacillosaminyldiphospho-tritrans,heptacis-undecaprenol; N-acetyl-D-galactosaminyl-alpha-(1->3)-N,N'-diacetyl-alpha-D-bacillosaminyl-diphospho-tri-trans,hepta-cis-undecaprenol; N-acetyl-alpha-D-galactosaminyl-(1->3)-N,N'-diacetyl-alpha-D-bacillosaminyl-tri-trans,hepta-cis-undecaprenyl diphosphate; N-acetyl-alpha-D-galactosaminyl-(1->3)-N,N'-diacetyl-alpha-D-bacillosaminyl-tritrans,heptacis-undecaprenyl diphosphate; N-acetylgalactosaminyl-alpha1,3-N,N'-diacetylbacillosaminyl-alpha1-diphospho-tri-trans,hepta-cis-undecaprenol; alpha-D-GalNAc-(1->3)-alpha-D-diNAcBac-tritrans,heptacis-undecaprenyl diphosphate; alpha-D-GalNAc-(1->3)-alpha-D-diNAcBac-tritrans,heptacis-undecaprenyl diphosphate(2-)

KEGG C20427; MetaCyc CPD-14256; ChEBI 68652

Formed in:
- UDP-N-acetyl-D-galactosamine + N,N'-diacetylbacillosaminyl-alpha1-diphospho-di-trans,octa-cis-undecaprenol <=> UDP + H+ + N-acetylgalactosaminyl-alpha1,3-N,N'-diacetylbacillosaminyl-alpha1-diphospho-di-trans,octa-cis-undecaprenol (rxn23524, EC 2.4.1.-, 2.4.1.290)
- N,N'-diacetylbacillosaminyl-alpha1-diphospho-di-trans,octa-cis-undecaprenol + UDP-GalNAc <=> UDP + H+ + N-acetylgalactosaminyl-alpha1,3-N,N'-diacetylbacillosaminyl-alpha1-diphospho-di-trans,octa-cis-undecaprenol (rxn44469, EC 2.4.1.290)
Consumed in:
- UDP-N-acetyl-D-galactosamine + N-acetylgalactosaminyl-alpha1,3-N,N'-diacetylbacillosaminyl-alpha1-diphospho-di-trans,octa-cis-undecaprenol <=> UDP + H+ + (N-acetylgalactosaminyl)2-N,N'-diacetylbacillosaminyl-diphospho-di-trans,octa-cis-undecaprenol (rxn23525, EC 2.4.1.-)
- N-acetylgalactosaminyl-alpha1,3-N,N'-diacetylbacillosaminyl-alpha1-diphospho-di-trans,octa-cis-undecaprenol + UDP-GalNAc <=> UDP + H+ + (N-acetylgalactosaminyl)2-N,N'-diacetylbacillosaminyl-diphospho-di-trans,octa-cis-undecaprenol (rxn42361, EC 2.4.1.291)